phosphatidylethanolamine (dioctadecanoyl, n-C18:0) (cpd23596) in ModelSEED biochemistry

formula C41H82NO8P, charge 0, mass 747.0; SMILES CCCCCCCCCCCCCCCCCC(=O)OC[C@H](COP(=O)([O-])OCC[NH3+])OC(=O)CCCCCCCCCCCCCCCCC; InChIKey LVNGJLRDBYCPGB-LDLOPFEMSA-N

Synonyms: 1,2-dioctadecanoyl-phosphatidyl-ethanolamine

MetaCyc CPD-12818

Formed in:
- H2O [inside] + ATP [inside] + phosphatidylethanolamine (dioctadecanoyl, n-C18:0) [inside] => ADP [inside] + Phosphate [inside] + H+ [inside] + phosphatidylethanolamine (dioctadecanoyl, n-C18:0) [outside] (rxn18201, EC 3.6.3.1)
- H+ + phosphatidylserine (dioctadecanoyl, n-C18:0) => CO2 + phosphatidylethanolamine (dioctadecanoyl, n-C18:0) (rxn36958, EC 4.1.1.65)
Consumed in:
- L-Serine + phosphatidylethanolamine (dioctadecanoyl, n-C18:0) <=> Aminoethanol + phosphatidylserine (dioctadecanoyl, n-C18:0) (rxn37192, EC 2.7.8.29)